# (Z)-phenylacetaldehyde-oxime hydro-lyase
KEGG reaction R07638

Equation:
(Z)-Phenylacetaldehyde oxime <=> Phenylacetonitrile + H2O

Compounds:
* H2O (C00001, H2O)
* Phenylacetonitrile (C16074, C8H7N)
* (Z)-Phenylacetaldehyde oxime (C16075, C8H9NO)

Substrate-product pairs:
* Phenylacetonitrile / (Z)-Phenylacetaldehyde oxime (RC01076)

Pathways:
* Cyanoamino acid metabolism (map00460)
* Styrene degradation (map00643)
* Metabolic pathways (map01100)
* Biosynthesis of secondary metabolites (map01110)
* Microbial metabolism in diverse environments (map01120)

Enzymes:
* phenylacetaldehyde oxime monooxygenase (EC 1.14.14.44)
* 4.99.1.8 heme ligase (EC 4.8.1.4)

Orthologs:
* phenylacetaldehyde oxime monooxygenase (CYP71AN24, K00495)
* phenylacetaldoxime dehydratase (oxdB, K10566)

Comment:
* the second step of three-step reaction (see R11732, R10041+R07638+R11733)

Cross-references:
* RHEA: 20072
